Organism: Rhizorhabdus wittichii (strain DSM 6014 / CCUG 31198 / JCM 15750 / NBRC 105917 / EY 4224 / RW1) (Sphingomonas wittichii)

Sub-pathway: protein N(6)-(lipoyl)lysine from octanoyl-[acyl-carrier-protein]
Step 1 of 2: Octanoyltransferase, gene lipB (Swit_1401), UniProt A5V649, EC 2.3.1.181
  octanoyl-[ACP] + L-lysyl-[protein] = N(6)-octanoyl-L-lysyl-[protein] + holo-[ACP] + H(+) [RHEA:17665]
  Location: Cytoplasm
  Evidence for the pathway: by sequence model
Step 2 of 2: Lipoyl synthase, gene lipA (Swit_0241), UniProt A5V2U6, EC 2.8.1.8
  [[Fe-S] cluster scaffold protein carrying a second [4Fe-4S](2+) cluster] + N(6)-octanoyl-L-lysyl-[protein] + 2 oxidized [2Fe-2S]-[ferredoxin] + 2 S-adenosyl-L-methionine + 4 H(+) = [[Fe-S] cluster scaffold protein] + N(6)-[(R)-dihydrolipoyl]-L-lysyl-[protein] + 4 Fe(3+) + 2 hydrogen sulfide + 2 5'-deoxyadenosine + 2 L-methionine + 2 reduced [2Fe-2S]-[ferredoxin] [RHEA:16585]
  Cofactors: [4Fe-4S] cluster
  Location: Cytoplasm
  Evidence for the pathway: by sequence model

Pathway: protein lipoylation via endogenous pathway (protein modification) in Rhizorhabdus wittichii (strain DSM 6014 / CCUG 31198 / JCM 15750 / NBRC 105917 / EY 4224 / RW1) (Sphingomonas wittichii).
